MNXR185450: reaction in the MetaNetX namespace

Reaction: 2-(hydroxylamino)benzoyloctanoate + CO2 + an [L-cysteine desulfurase] = 2-(hydroxylamino)benzoylacetate + S-octanoyl-L-cysteine residue + H(+)
Mass and charge balanced.

The same reaction in each source database:
- ModelSEED rxn43949: H+ + 2-(hydroxylamino)benzoylacetate + Octanoylated-PqsC = CO2 + L-Cysteine-Desulfurases + 2-(hydroxylamino)benzoyloctanoate
